Organism: Corynebacterium glutamicum ATCC 13032
Source: Abasy Atlas

Repressed targets (3):
- cg2789, glutaredoxin NrdH: weak evidence
- nrdI (cg2787), ribonucleotide reductase stimulatory protein: weak evidence
- cg2786, ribonucleotide-diphosphate reductase subunit alpha: weak evidence

Regulon: nrdR regulon
Regulator gene: cg2112
